MNXR149088: tetradecanoyl-[acyl-carrier protein]:malonyl-[acyl-carrier-protein] C-acyltransferase (decarboxylating)

Reaction: CO2 (MNXM13) + 3-oxopalmitoyl-[acyl-carrier protein] (MNXM728601) + Acyl-carrier protein (MNXM740694) = myristoyl-[acyl-carrier protein] (MNXM728548) + carboxyacetyl-[acyl-carrier protein] (MNXM731937)
Not balanced or not checked.
Compounds:
- CO2 (MNXM13; chebi:16526), CO2, charge 0, SMILES O=C=O
- 3-oxopalmitoyl-[acyl-carrier protein] (MNXM728601; chebi:1639), C16H29O2S*, charge 0, SMILES [*]SC(=O)CC(=O)CCCCCCCCCCCCC
- Acyl-carrier protein (MNXM740694; keggC:C00229), H4S*, charge 0, SMILES [H]S[*]([H])([H])[H]
- myristoyl-[acyl-carrier protein] (MNXM728548; chebi:50651), C14H27OS*, charge 0, SMILES [*]SC(=O)CCCCCCCCCCCCC
- carboxyacetyl-[acyl-carrier protein] (MNXM731937; chebi:17330), C3H3O3S*, charge 0, SMILES [*]SC(=O)CC(=O)O
EC numbers: 2.3.1.179 (beta-ketoacyl-[acyl-carrier-protein] synthase II); 2.3.1.41 (beta-ketoacyl-[acyl-carrier-protein] synthase I); 2.3.1.85 (fatty-acid synthase system); 2.3.1.86 (fatty-acyl-CoA synthase system)

The same reaction in each source database:
- KEGG R04968 (tetradecanoyl-[acyl-carrier protein]:malonyl-[acyl-carrier-protein] C-acyltransferase (decarboxylating)): Tetradecanoyl-[acp] + Malonyl-[acyl-carrier protein] <=> 3-Oxohexadecanoyl-[acp] + CO2 + Acyl-carrier protein
